A KEGG ortholog group

Pathways:
- MAPK signaling pathway (map04010)
- Ras signaling pathway (map04014)
- Rap1 signaling pathway (map04015)
- Calcium signaling pathway (map04020)
- Endocytosis (map04144)
- PI3K-Akt signaling pathway (map04151)
- Signaling pathways regulating pluripotency of stem cells (map04550)
- Regulation of actin cytoskeleton (map04810)
- Pathways in cancer (map05200)

Functional classification:
- KEGG Orthology (KO) > Brite Hierarchies > Protein families: metabolism > Protein kinases
- KEGG Orthology (KO) > Brite Hierarchies > Protein families: signaling and cellular processes > CD molecules
- Enzymes > 2. Transferases > 2.7  Transferring phosphorus-containing groups > 2.7.10  Protein-tyrosine kinases > 2.7.10.1  receptor protein-tyrosine kinase
- Protein kinases > Receptor tyrosine kinases (RTK) > FGFR family [OT]
- CD molecules > Proteins

This ortholog is fibroblast growth factor receptor 4.
KEGG ortholog K05095
Symbol: FGFR4, CD334
EC: 2.7.10.1

Genes in model organisms:
- Homo sapiens (human): FGFR4
- Mus musculus (house mouse): Fgfr4
- Rattus norvegicus (rat): Fgfr4
- Danio rerio (zebrafish): fgfr4

Cross-references:
- GO: 0005007

References:
- Partanen J et al. FGFR-4, a novel acidic fibroblast growth factor receptor with a distinct expression pattern. EMBO J 10:1347-54 (1991) PMID:1709094
